MNXR181855: aldehyde dehydrogenase [NAD(P)+]

Reaction: NADH + 2 H(+) + dotriacontanoate = dotriacontanal + NAD(+) + H2O
Mass and charge balanced.
EC numbers: 1.2.1.5 (aldehyde dehydrogenase [NAD(P)(+)])

The same reaction in each source database:
- ModelSEED rxn36543 (aldehyde dehydrogenase [NAD(P)+]; ALDEHYDE-DEHYDROGENASE-NADORNOP+-RXN.c.metaexp.CPD-7881_CPD-8463_NAD_NADH; ALDH; aldehyde:NAD(P)+ oxidoreductase): H2O + NAD + dotriacontanal = NADH + 2 H+ + dotriacontanoate
